Pathway figure: SIRT2 and RAS/ERK/JNK/MMP-9 pathway in gastric cancer
Paper: SIRT2 Promotes the Migration and Invasion of Gastric Cancer through RAS/ERK/JNK/MMP-9 Pathway by Increasing PEPCK1-Related Metabolism. Yang Li, et al. Neoplasia. 2018 Jul;20(7):745-756. PMC6005814, F2
Possible Mus musculus genes, matched automatically to the figure's text: ac, ras, Sirt2, Cle

Caption: SIRT2 promotes metastasis of gastric cancer through RAS/ERK/JNK/MMP-9 pathway by increasing PEPCK1-related metabolism.SIRT2 stabilizes the PEPCK1 protein by inhibiting its acetylation associated with ubiquitination. PEPCK1 promotes mitochondrial activity by increasing cellular uptake of glucose and glutamine. Metabolic abnormalities increase migration and invasion by activating the RAS/ERK/JNK/MMP-9 pathway.
